dopamine + formaldehyde = norsalsolinol + H2O
Rhea reaction RHEA:74859

Left side:
- dopamine [dopaminium(1+)]: CHEBI:59905; formula C8H12NO2, charge 1; SMILES [NH3+]CCc1ccc(O)c(O)c1
- formaldehyde: CHEBI:16842; formula CH2O, charge 0; SMILES C=O
Right side:
- norsalsolinol [norsalsolinol(1+)]: CHEBI:194093; formula C9H12NO2, charge 1; SMILES Oc1cc2c(cc1O)C[NH2+]CC2
- H2O [water]: CHEBI:15377; formula H2O, charge 0; SMILES O
Reaction SMILES (left to right): [NH3+]CCC1=CC=C(O)C(O)=C1.[H]C([H])=O>>OC1=CC2=C(C=C1O)C[NH2+]CC2.[H]O[H]
Status: approved, chemically balanced.

Literature: PMID:8843103
